Pathway: L-lysine biosynthesis via DAP pathway
Organism: Nitrosomonas europaea (strain ATCC 19718 / CIP 103999 / KCTC 2705 / NBRC 14298)

Class: Amino-acid biosynthesis

Sub-pathway: (S)-tetrahydrodipicolinate from L-aspartate
Step 3 of 4: 4-hydroxy-tetrahydrodipicolinate synthase, gene dapA (NE2403), UniProt Q82SD7, EC 4.3.3.7
  L-aspartate 4-semialdehyde + pyruvate = (2S,4S)-4-hydroxy-2,3,4,5-tetrahydrodipicolinate + H2O + H(+) [RHEA:34171]
  Location: Cytoplasm
  Evidence for the pathway: by sequence model
Step 4 of 4: 4-hydroxy-tetrahydrodipicolinate reductase, gene dapB (NE0614), UniProt Q82WP9, EC 1.17.1.8
  (S)-2,3,4,5-tetrahydrodipicolinate + NAD(+) + H2O = (2S,4S)-4-hydroxy-2,3,4,5-tetrahydrodipicolinate + NADH + H(+) [RHEA:35323]
  (S)-2,3,4,5-tetrahydrodipicolinate + NADP(+) + H2O = (2S,4S)-4-hydroxy-2,3,4,5-tetrahydrodipicolinate + NADPH + H(+) [RHEA:35331]
  Location: Cytoplasm
  Evidence for the pathway: by sequence model

Sub-pathway: LL-2,6-diaminopimelate from (S)-tetrahydrodipicolinate (succinylase route)
Step 1 of 3: 2,3,4,5-tetrahydropyridine-2,6-dicarboxylate N-succinyltransferase, gene dapD (NE2462), UniProt Q82S90, EC 2.3.1.117
  (S)-2,3,4,5-tetrahydrodipicolinate + succinyl-CoA + H2O = (S)-2-succinylamino-6-oxoheptanedioate + CoA [RHEA:17325]
  Location: Cytoplasm
  Evidence for the pathway: by sequence model
Step 3 of 3: Succinyl-diaminopimelate desuccinylase, gene dapE (NE0108), UniProt Q82XY4, EC 3.5.1.18
  N-succinyl-(2S,6S)-2,6-diaminopimelate + H2O = (2S,6S)-2,6-diaminopimelate + succinate [RHEA:22608]
  Cofactors: Zn(2+), Co(2+)
  Function: Catalyzes the hydrolysis of N-succinyl-L,L-diaminopimelic acid (SDAP), forming succinate and LL-2,6-diaminopimelate (DAP), an intermediate involved in the bacterial biosynthesis of lysine and meso-diaminopimelic acid, an essential component of bacterial cell walls.
  Evidence for the pathway: by sequence model

Sub-pathway: DL-2,6-diaminopimelate from LL-2,6-diaminopimelate
Step 1 of 1: Diaminopimelate epimerase, gene dapF (NE1612), UniProt Q82U84, EC 5.1.1.7
  (2S,6S)-2,6-diaminopimelate = meso-2,6-diaminopimelate [RHEA:15393]
  Location: Cytoplasm
  Evidence for the pathway: by sequence model
